Utilization of galactan

Organism: Bacillus subtilis 168
Source: SubtiWiki functional category

Parent categories: Metabolism > Carbon metabolism > Utilization of specific carbon sources

Genes and their functions:
- ganA (BSU_34130): galactan utilization
   product: beta-galactosidase
   EC: 3.2.1.23
   reaction: degradation of galactotriose to galactose [PMID 22893383]; degradation of ß-1.4-galactobiose to galactose [PMID 28617843]; Hydrolysis of terminal non-reducing beta-D-galactose residues in beta-D-galactosides (according to UniProt)
   effectors: inhibited by galactose [PMID 28617843]
   modification: phosphorylated on Arg-387 [PMID 22517742]
- ganB (BSU_34120): galactan utilization
   product: endo-1,4-beta-galactosidase
   EC: 3.2.1.89
   reaction: Endohydrolysis of (14)-beta-D-galactosidic linkages in galactan, generation of galactotriose [PMID 22893383]
   localization: likely to be extracellular, carries a predicted a signal peptide of 26 amino acid residues at the N-terminus [PMID 27501980, 22893383]
- ganP (BSU_34150): uptake of galactotriose
   product: galactotriose ABC transporter (permease)
   localization: cell membrane [PMID 10092453]
- ganQ (BSU_34140): uptake of galactotriose
   product: galactotriose ABC transporter (permease)
   localization: cell membrane [PMID 10092453]
- ganR (BSU_34170): regulation of galactan utilization
   product: transcriptional repressor (LacI family)
   effectors: released from DNA upon binding of galactobiose [PMID 22383849, 27501980]
- ganS (BSU_34160): uptake of galactotriose
   product: galactotriose ABC transporter, binding protein
   localization: cell membrane (via ganP-ganQ) [PMID 10092453]
- msmX (BSU_38810): uptake of maltodextrin, melibiose (probably), and galactooligosaccharides
   product: multiple sugar ABC transporter (ATP-binding protein)
